Pathway figure: Downstream genes chosen from KEGG annotated in Wnt/Beta-catenin pathway
Paper: Reduced expression of SOX7 in ovarian cancer: a novel tumor suppressor through the Wnt/β-catenin signaling pathway. Huidi Liu, et al. J Ovarian Res. 2014;7:87. PMC4172779, F3
Possible Homo sapiens genes, matched automatically to the figure's text: NLK, CER1, LRP6, LRP5, APC, SMAD4, SMAD3, BAMBI, SOST, SIAH1, SKP1, CUL1, STOM, RHOA, ROCK2

Caption: Downstream genes chosen from KEGG annotated in Wnt/β-catenin pathway. Downstream genes in the Wnt/β-catenin pathway are denoted in red. The figure is created based on KEGG pathway. Only a part of the pathway is shown for clarity.
